Candidate Mus musculus genes, from OCR of the figure and alias matching: Keap1, Rbx1, 106821731

Caption: Keap1-Nrf2 signaling pathway involved in UPS. (A) Under non-stressed conditions, Nrf2 binds to Keap1 complex which has E3 ligase activity in the cytoplasm. When Nrf2 is ubiquitinated, it is targeted to the 26S proteasome for proteolysis which keep it low in cytoplasm. (B) Under oxidative stress conditions, Critical cysteine residues in Keap1 is covalently-modified by electrophilic species or reactive oxygen species (ROS) and Nrf2 avoides Keap1-mediated ubiquitination modification. Then Nrf2 translocated to the nucleus, starts ARE/EpRE transcription through heterodimerization with SMAF protein, and induced the expression of a series of cytoprotective genes.
Paper: Exploration on the Mechanism of Ubiquitin Proteasome System in Cerebral Stroke. Yu-Chao Li, et al. Front Aging Neurosci. 2022;14:814463. PMC9022456, F4
Pathway figure: Exploration on the Mechanism of Ubiquitin Proteasome System in Cerebral Stroke
